SMCO3 (Homo sapiens): relations recorded in Comparative Toxicogenomics Database
This database curates links between chemicals and genes. Its gene-to-gene pairs are inferred by rule, often only because both genes are linked to the same chemical, so the cited papers may not show a direct effect.

SMCO3 has its expression controlled by PIK3CA [PMID 20453058].
SMCO3 is affected by N(alpha)-methyl-L-tryptophan [PMID 31054353]; Resveratrol [PMID 23557933]; aflatoxin B1 [PMID 21632981, 27153756]; benzo[a]pyrene [PMID 32234424]; triclosan [PMID 30510588].